anaerobic aromatic compound degradation (Thauera aromatica) (MetaCyc pathway; reactions matched in BKMS-react)

- medium-chain acyl-CoA ligase (EC 6.2.1.2) [Homo sapiens ACSM2A, ACSM2B, ACSF2, ACSL3, ACSL6, ACSM1, ACSM3, ACSM4, ACSM5, ACSM6; Mus musculus Acsf2, Acsl3, Acsl6, Acsm1, Acsm2, Acsm3, Acsm4, Acsm5; Arabidopsis thaliana AAE11, AAE7]; benzoate-CoA ligase (EC 6.2.1.25) [Homo sapiens ACSM2A, ACSM2B, ACSM1; Mus musculus Acsm1, Acsm2; Arabidopsis thaliana AAE20]; anthranilate-CoA ligase (EC 6.2.1.32); 4-chlorobenzoate-CoA ligase (EC 6.2.1.33): ATP + benzoate + CoA = AMP + diphosphate + benzoyl-CoA
   note: natural substrates
   ids: KEGG R01422; MetaCyc BENZOATE--COA-LIGASE-RXN; SABIO-RK 1609; BRENDA BR77
Gene names in square brackets are Swiss-Prot proteins with that EC number.